iJN678: Carbon fixation
Organism: Synechocystis sp. PCC 6803
6 reactions and 8 genes.

1. Glyceraldehyde-3-phosphate dehydrogenase (NAD(P)+) (phosphorylating) (GAPDi_nadp), EC 1.2.1.13, 1.2.1.59
   3-Phospho-D-glyceroyl phosphate + H+ + NADPH → Glyceraldehyde 3-phosphate + NADP+ + Phosphate  (cytosol)
   Genes: gap2

2. Phosphoribulokinase (PRUK), EC 2.7.1.19
   ATP + D-Ribulose 5-phosphate → ADP + H+ + D-Ribulose 1,5-bisphosphate  (cytosol)
   Genes: prk

3. Ribulose-bisphosphate carboxylase (RBCh), EC 4.1.1.39
   O2 + D-Ribulose 1,5-bisphosphate → 2-Phosphoglycolate + 3-Phospho-D-glycerate + 2 H+  (cytosol)
   Genes: rbcL and rbcS

4. Ribulose-bisphosphate carboxylase (RBPC), EC 4.1.1.39
   CO2 + H2O + D-Ribulose 1,5-bisphosphate → 2 3-Phospho-D-glycerate + 2 H+  (cytosol)
   Genes: rbcL and rbcS

5. Sedoheptulose-bisphosphatase (SBP), EC 3.1.3.11, 3.1.3.37
   H2O + Sedoheptulose 1,7-bisphosphate → Phosphate + Sedoheptulose 7-phosphate  (cytosol)
   Genes: fbp or glpX

6. Aspartate transaminase (ASPTA), EC 2.6.1.1
   2-Oxoglutarate + L-Aspartate ⇌ L-Glutamate + Oxaloacetate  (cytosol)
   Genes: aspC or sll0480 or aspC